Pathway figure: Glatiramer acetate treatment negatively regulates type I interferon signaling
Paper: Glatiramer acetate treatment negatively regulates type I interferon signaling. Nicolas Molnarfi, et al. Neurol Neuroimmunol Neuroinflamm. 2015 Dec;2(6):e179. PMC4645172, F5
Text mining of the figure suggests these Homo sapiens genes: LTA, TLR4, TLR2, MYD88, TLR3, STAT1, ATF2, IRF3, TNF

Caption: Myeloid differentiation primary response gene 88 (MyD88) and Toll-IL-1 receptor domain–containing adaptor inducing interferon-β (TRIF) are 2 major mediators of Toll-like receptor (TLR) signaling that cooperate in promoting innate immune responses. Engagement of TLR2 by Pam3CSK4 or lipoteichoic acid (LTA) initiates the MyD88-dependent pathway resulting in the transcription of proinflammatory cytokines via the induction (black lines) of nuclear factor (NF)–κB. Stimulation of TLR3 by Poly(I:C) induces the recruitment of TRIF, which in turn triggers expression of interferon (IFN)–β by activating interferon regulatory factor 3 (IRF3), a substrate of c-Jun N-terminal kinase 1 (JNK1). Engagement of TLR4 by lipopolysaccharide (LPS) triggers both MyD88-dependent and TRIF-dependent signaling. Both TLR3 and TLR4, but not TLR2, initiate an IFN-β-positive feedback loop that amplifies the initial response through the IFNAR–signal transducers and activators of transcription 1 (STAT1) signaling axis. The differentiation of M2 monocytes occurred independently of MyD88 and phosphorylation and degradation of the NF-κB inhibitor, IκBα. In contrast, TRIF-dependent TLR signaling was negatively regulated in M2 monocytes. Phosphorylation of JNK1 and p38 MAPK and subsequent nuclear translocation (DNA binding) of IRF3 and ATF-2, 2 components of the IFN-β enhanceosome, were inhibited. GA-mediated M2 monocyte differentiation is associated with inhibition of STAT1 phosphorylation. Copyright Xavier Studio, reprinted with permission.
